Curated chemical-gene interactions, Comparative Toxicogenomics Database
Organism: Daphnia magna

Effects on cell and tissue processes:
- [ammonium 2,3,3,3-tetrafluoro-2-(heptafluoropropoxy)-propanoate results in decreased valine biosynthetic process] which results in decreased abundance of the compound, in Embryo, Nonmammalian (PMID 35661729)

Compound: Valine (MeSH D014633)
